Organism: Glaesserella parasuis serovar 5 (strain SH0165) (Haemophilus parasuis)

Sub-pathway: glycine from L-serine
Step 1 of 1: Serine hydroxymethyltransferase, gene glyA (HAPS_0379), UniProt B8F407, EC 2.1.2.1
  (6R)-5,10-methylene-5,6,7,8-tetrahydrofolate + glycine + H2O = (6S)-5,6,7,8-tetrahydrofolate + L-serine [RHEA:15481]
  Cofactors: pyridoxal 5'-phosphate
  Location: Cytoplasm
  Evidence for the pathway: by sequence model

Pathway: glycine biosynthesis (amino-acid biosynthesis) in Glaesserella parasuis serovar 5 (strain SH0165) (Haemophilus parasuis).
